Mouse Umod PMID:19214995
Organism: Mus musculus
Type: Gene Ontology causal activity model

Activities:
1. activity of Umod [mutant phenotype: PMID 19214995]
   is causally upstream of or within multicellular organismal response to stress [mutant phenotype: PMID 19214995]
2. activity of Umod [mutant phenotype, mutant physiological response: PMID 19214995]
   is causally upstream of or within micturition [mutant phenotype: PMID 19214995] (under movement stress)

Gene products: Umod